Organism: Homo sapiens

Regulation collected from pathway and interaction resources:
- ESR1 (Estrogen receptor) regulates transcription of [this gene product] [HTRIdb; PMID 18414489]
- SP1 (Transcription factor Sp1) induces transcription of [this gene product] [ExTRI, TRRUST, DoRothEA confidence D; PMID 22682030]
- SP3 (Transcription factor Sp3) induces transcription of [this gene product] [ExTRI, TRRUST, DoRothEA confidence D; PMID 22682030]
- Binding partners, no direction known: [this gene product] [HINT, HPRD; PMID 11092768]; CENPK [HINT, HuRI, IntAct; PMID 33961781, 35420891, 35525244, 36085283, 25416956, 32296183]; H2AP [HINT, HuRI, IntAct; PMID 33961781, 32296183]; NDC80 [HINT, HuRI, IntAct, SPIKE; PMID 15713649, 33961781, 32296183, 17145710]; SPAG5 [HuRI, IntAct; PMID 32296183]

Intercellular roles and location: intracellular

Target: CENPH
Identifier: Q9H3R5
Protein name: Centromere protein H